Mature dendritic cells
Organism: Homo sapiens
Source: UniProt tissue, tissue

Members (6):
AKAP8, DCANP1, PHF11, THBS1, UBD, ZFP36